reductive citrate cycle
KEGG reaction R13207

Equation
3 ATP + NADPH + 4 CO2 + NADH + 4 Reduced ferredoxin + Hydroquinone + 6 H+ <=> 2 ADP + AMP + NADP+ + Oxaloacetate + 2 Orthophosphate + Diphosphate + NAD+ + 4 Oxidized ferredoxin + Quinone

Compounds
* ATP (C00002, C10H16N5O13P3)
* NAD+ (C00003, C21H28N7O14P2)
* NADH (C00004, C21H29N7O14P2)
* NADPH (C00005, C21H30N7O17P3)
* NADP+ (C00006, C21H29N7O17P3)
* ADP (C00008, C10H15N5O10P2)
* Orthophosphate (C00009, H3PO4)
* CO2 (C00011, CO2)
* Diphosphate (C00013, H4P2O7)
* AMP (C00020, C10H14N5O7P)
* Oxaloacetate (C00036, C4H4O5)
* H+ (C00080, H)
* Reduced ferredoxin (C00138)
* Oxidized ferredoxin (C00139)
* Quinone (C15602)
* Hydroquinone (C15603)

Comment
* Brite
* Overall reaction [br08210.html]
* Carbon fixation
* R13207
